FTMT
Organism: Homo sapiens
Identifier: Q8N4E7
Protein name: Ferritin, mitochondrial

Regulation collected from pathway and interaction resources:
FOSB+JUN complex induces transcription of FTMT [ExTRI, NTNU.Curated; PMID 16007120, 17565989, 7651432]
FOSB+JUNB complex induces transcription of FTMT [ExTRI, NTNU.Curated; PMID 16007120, 17565989, 7651432]
FOSB+JUND complex induces transcription of FTMT [ExTRI, NTNU.Curated; PMID 16007120, 17565989, 7651432]
FOSL1+JUN complex induces transcription of FTMT [ExTRI, NTNU.Curated; PMID 16007120, 17565989, 7651432]
FOSL1+JUNB complex induces transcription of FTMT [ExTRI, NTNU.Curated; PMID 16007120, 17565989, 7651432]
FOSL1+JUND complex induces transcription of FTMT [ExTRI, NTNU.Curated; PMID 16007120, 17565989, 7651432]
FOSL2+JUN complex induces transcription of FTMT [ExTRI, NTNU.Curated; PMID 16007120, 17565989, 7651432]
FOSL2+JUNB complex induces transcription of FTMT [ExTRI, NTNU.Curated; PMID 16007120, 17565989, 7651432]
FOSL2+JUND complex induces transcription of FTMT [ExTRI, NTNU.Curated; PMID 16007120, 17565989, 7651432]
FOS+JUN complex induces transcription of FTMT [ExTRI, NTNU.Curated; PMID 16007120, 17565989, 7651432]
FOS+JUNB complex induces transcription of FTMT [ExTRI, NTNU.Curated; PMID 16007120, 17565989, 7651432]
FOS+JUND complex induces transcription of FTMT [ExTRI, NTNU.Curated; PMID 16007120, 17565989, 7651432]
JUN complex induces transcription of FTMT [ExTRI, NTNU.Curated; PMID 16007120, 17565989, 7651432]
JUNB complex induces transcription of FTMT [ExTRI, NTNU.Curated; PMID 16007120, 17565989, 7651432]
JUNB+JUND complex induces transcription of FTMT [ExTRI, NTNU.Curated; PMID 16007120, 17565989, 7651432]
JUND complex induces transcription of FTMT [ExTRI, NTNU.Curated; PMID 16007120, 17565989, 7651432]
JUN+JUNB complex induces transcription of FTMT [ExTRI, NTNU.Curated; PMID 16007120, 17565989, 7651432]
JUN+JUND complex induces transcription of FTMT [ExTRI, NTNU.Curated; PMID 16007120, 17565989, 7651432]
JUND (Transcription factor JunD) induces transcription of FTMT [ExTRI, NTNU.Curated; PMID 16007120, 17565989]
NFKB1 complex induces transcription of FTMT [ExTRI, TFactS; PMID 7797515]
NFKB1+NFKB2 complex induces transcription of FTMT [ExTRI, TFactS; PMID 7797515]
NFKB1+REL complex induces transcription of FTMT [ExTRI, TFactS; PMID 7797515]
NFKB1+RELA complex induces transcription of FTMT [ExTRI, TFactS; PMID 7797515]
NFKB1+RELB complex induces transcription of FTMT [ExTRI, TFactS; PMID 7797515]
NFKB2 complex induces transcription of FTMT [ExTRI, TFactS; PMID 7797515]
NFKB2+REL complex induces transcription of FTMT [ExTRI, TFactS; PMID 7797515]
NFKB2+RELA complex induces transcription of FTMT [ExTRI, TFactS; PMID 7797515]
NFKB2+RELB complex induces transcription of FTMT [ExTRI, TFactS; PMID 7797515]
REL complex induces transcription of FTMT [ExTRI, TFactS; PMID 7797515]
RELA complex induces transcription of FTMT [ExTRI, TFactS; PMID 7797515]
RELA+RELB complex induces transcription of FTMT [ExTRI, TFactS; PMID 7797515]
RELB complex induces transcription of FTMT [ExTRI, TFactS; PMID 7797515]
REL+RELA complex induces transcription of FTMT [ExTRI, TFactS; PMID 7797515]
REL+RELB complex induces transcription of FTMT [ExTRI, TFactS; PMID 7797515]
SP1 (Transcription factor Sp1) induces transcription of FTMT [ExTRI, TFactS; PMID 20385107]
Transcription factors without a cited paper, each induces transcription of FTMT: NFKB1 [TFactS]

Intercellular roles and location: intracellular